Text mining of the figure suggests these Homo sapiens genes: C2, ERCC6L, PC, LIAS

Caption: Proposed model of PvrA mediated regulatory pathways. During infection, PC is degraded by lipases and PlcH, resulting in glycerol, choline and fatty acids. Glycine betaine (GB) and dimethylglycine (DMG) derived from choline are sensed by GbdR, which directly upregulates plcH (). The fatty acids were converted into fatty acyl-CoA. PvrA binds to the fatty acyl-CoA and activates the expression of plcH, fadD1, fadD6, PA0508, aprA, maeB, and glcB. FadD1, FadD6 and PA0508 are key enzymes in the β-oxidation pathway through which a long-chain acyl-CoA molecule is broken down to acetyl-CoA molecules. The las quorum sensing system regulates the expression of aprA (,). AprA degrades self flagellin and host complement component C2 to evade recognition by the immune system (,). MaeB and GlcB are key enzymes in the glyoxylate shunt which plays an important role in utilizing fatty acids in bacteria ().
Paper: PvrA is a novel regulator that contributes to Pseudomonas aeruginosa pathogenesis by controlling bacterial utilization of long chain fatty acids. Xiaolei Pan, et al. Nucleic Acids Res. 2020 Jun 19;48(11):5967-5985. PMC7293031, Figure 12
Pathway figure: Proposed model of PvrA mediated regulatory pathways
